# Hydroxyphenamate (USAN)
KEGG drug D04476
Also called: Oxyfenamate (INN)

## Properties
Formula: C11H15NO3
Exact mass: 209.1052
Mol weight: 209.24

## Efficacy
Minor tranquilizer

## Cross-references
CAS: 50-19-1
PubChem: 47206329
LigandBox: D04476
NIKKAJI: J4.098C
